Pentachlorophenol
Carassius auratus, Comparative Toxicogenomics Database, MeSH D010416

Pentachlorophenol results in decreased expression of mRNA:
- IL1B, TNF (PMID 15621336)
